PRR14L (proline rich 14-like)
Signalling relations curated in SPIKE. Organism: Homo sapiens.

- Upstream: ATM regulates (effect not stated) PRR14L by phosphorylation [Matsuoka 2007, PMID 17525332]